Relations of Homo sapiens dGTP(4-) in HumanCyc, through Pathway Commons
The pairs below are inferred automatically from reactions and complexes. Any citations are for those, not for the pair itself.

dGTP(4-) is used to produce 2'-deoxyguanosine 5'-monophosphate(2-).